Pathway figure: Curcumin attenuates inflammation of Macrophage-derived foam cells treated with Poly-L-lactic acid degradation via PPARG signaling pathway
Paper: Curcumin attenuates inflammation of Macrophage-derived foam cells treated with Poly-L-lactic acid degradation via PPARγ signaling pathway. Dongping Chen, et al. J Mater Sci Mater Med. 2022;33(4):33. PMC8933344, GA

Caption: Graphical abstract
